RHEA:11816: glucose-6-phosphate isomerase (part 3 of 3)

Enzyme classification: EC 5.3.1.9, glucose-6-phosphate isomerase
Equation: alpha-D-glucose 6-phosphate = beta-D-fructose 6-phosphate
Left side:
- alpha-D-glucose 6-phosphate [α-D-glucose 6-phosphate(2−)]: CHEBI:58225; formula C6H11O9P, charge -2; SMILES O=P([O-])([O-])OC[C@H]1O[C@H](O)[C@H](O)[C@@H](O)[C@@H]1O
Right side:
- beta-D-fructose 6-phosphate [β-D-fructofuranose 6-phosphate(2−)]: CHEBI:57634; formula C6H11O9P, charge -2; SMILES O=P([O-])([O-])OC[C@H]1O[C@](O)(CO)[C@@H](O)[C@@H]1O
Reaction SMILES (left to right): O=P([O-])([O-])OC[C@H]1O[C@H](O)[C@H](O)[C@@H](O)[C@@H]1O>>O=P([O-])([O-])OC[C@H]1O[C@](O)(CO)[C@@H](O)[C@@H]1O
Status: approved, chemically balanced.
Gene Ontology function: GO:0004347 glucose-6-phosphate isomerase activity
Cross-references: Reactome R-HSA-70471.6; Reactome R-HSA-70475.6; EcoCyc PGLUCISOM-RXN; MetaCyc PGLUCISOM-RXN; KEGG R00771

- Porphyromonas gingivalis (strain ATCC BAA-308 / W83): pgi, Glucose-6-phosphate isomerase (Q7MUV9; by sequence model)
- Prochlorococcus marinus (strain AS9601): pgi, Glucose-6-phosphate isomerase (A2BR44; by sequence model)
- Prochlorococcus marinus (strain MIT 9211): pgi, Glucose-6-phosphate isomerase (A9BAE3; by sequence model)
- Prochlorococcus marinus (strain MIT 9215): pgi, Glucose-6-phosphate isomerase (A8G4T6; by sequence model)
- Prochlorococcus marinus (strain MIT 9301): pgi, Glucose-6-phosphate isomerase (A3PCW7; by sequence model)
- Prochlorococcus marinus (strain MIT 9312): pgi, Glucose-6-phosphate isomerase (Q31AX5; by sequence model)
- Prochlorococcus marinus (strain MIT 9313): pgi, Glucose-6-phosphate isomerase (Q7V7M6; by sequence model)
- Prochlorococcus marinus (strain MIT 9515): pgi, Glucose-6-phosphate isomerase (A2BWL8; by sequence model)
- Prochlorococcus marinus (strain NATL1A): pgi, Glucose-6-phosphate isomerase (A2C241; by sequence model)
- Prochlorococcus marinus (strain NATL2A): pgi, Glucose-6-phosphate isomerase (Q46L16; by sequence model)
- Prochlorococcus marinus (strain SARG / CCMP1375 / SS120): pgi, Glucose-6-phosphate isomerase (Q7VBZ6; by sequence model)
- Prochlorococcus marinus subsp. pastoris (strain CCMP1986 / NIES-2087 / MED4): pgi, Glucose-6-phosphate isomerase (Q7V1I1; by sequence model)
- Proteus mirabilis (strain HI4320): pgi, Glucose-6-phosphate isomerase (B4EYR8; by sequence model)
- Protochlamydia amoebophila (strain UWE25): pgi, Glucose-6-phosphate isomerase (Q6MD44; by sequence model)
- Pseudoalteromonas atlantica (strain T6c / ATCC BAA-1087): pgi, Glucose-6-phosphate isomerase (Q15PR3; by sequence model)
- Pseudoalteromonas translucida (strain TAC 125): pgi, Glucose-6-phosphate isomerase (Q3IKH4; by sequence model)
- Pseudomonas aeruginosa (strain ATCC 15692 / DSM 22644 / CIP 104116 / JCM 14847 / LMG 12228 / 1C / PRS 101 / PAO1): pgi, Glucose-6-phosphate isomerase (Q9HV67; by sequence model)
- Pseudomonas aeruginosa (strain LESB58): pgi, Glucose-6-phosphate isomerase (B7V1E4; by sequence model)
- Pseudomonas aeruginosa (strain UCBPP-PA14): pgi, Glucose-6-phosphate isomerase (Q02FU0; by sequence model)
- Pseudomonas entomophila (strain DSM 28517 / CCUG 61470 / CECT 7985 / L48): pgi, Glucose-6-phosphate isomerase (Q1I4P0; by sequence model)
- Pseudomonas fluorescens: pgi, Glucose-6-phosphate isomerase (Q848I4; by sequence model)
- Pseudomonas fluorescens (strain ATCC BAA-477 / NRRL B-23932 / Pf-5): pgi, Glucose-6-phosphate isomerase (Q4K5Y1; by sequence model)
- Pseudomonas fluorescens (strain Pf0-1): pgi, Glucose-6-phosphate isomerase (Q3K6Q4; by sequence model)
- Pseudomonas fluorescens (strain SBW25): pgi, Glucose-6-phosphate isomerase (C3K249; by sequence model)
- Pseudomonas paraeruginosa (strain DSM 24068 / PA7) (Pseudomonas aeruginosa (strain PA7)): pgi, Glucose-6-phosphate isomerase (A6VCI8; by sequence model)
- Pseudomonas putida (strain ATCC 47054 / DSM 6125 / CFBP 8728 / NCIMB 11950 / KT2440): pgi2, Glucose-6-phosphate isomerase 2 (Q88DW7; by sequence model); pgi1, Glucose-6-phosphate isomerase 1 (Q88LW9; by sequence model)
- Pseudomonas putida (strain ATCC 700007 / DSM 6899 / JCM 31910 / BCRC 17059 / LMG 24140 / F1): pgi, Glucose-6-phosphate isomerase (A5W976; by sequence model)
- Pseudomonas putida (strain GB-1): pgi, Glucose-6-phosphate isomerase (B0KHW6; by sequence model)
- Pseudomonas putida (strain W619): pgi, Glucose-6-phosphate isomerase (B1J2C0; by sequence model)
- Pseudomonas savastanoi pv. phaseolicola (strain 1448A / Race 6) (Pseudomonas syringae pv. phaseolicola (strain 1448A / Race 6)): pgi, Glucose-6-phosphate isomerase (Q48N88; by sequence model)
- Pseudomonas syringae pv. syringae (strain B728a): pgi, Glucose-6-phosphate isomerase (Q4ZY88; by sequence model)
- Pseudomonas syringae pv. tomato (strain ATCC BAA-871 / DC3000): pgi, Glucose-6-phosphate isomerase (Q888Q7; by sequence model)
- Psychrobacter arcticus (strain DSM 17307 / VKM B-2377 / 273-4): pgi, Glucose-6-phosphate isomerase (Q4FVH5; by sequence model)
- Psychrobacter cryohalolentis (strain ATCC BAA-1226 / DSM 17306 / VKM B-2378 / K5): pgi, Glucose-6-phosphate isomerase (Q1QEK1; by sequence model)
- Psychromonas ingrahamii (strain DSM 17664 / CCUG 51855 / 37): pgi, Glucose-6-phosphate isomerase (A1SRS5; by sequence model)
- Pyrococcus abyssi (strain GE5 / Orsay): pgiA, Glucose-6-phosphate isomerase (Q9UXW3)
- Pyrococcus furiosus (strain ATCC 43587 / DSM 3638 / JCM 8422 / Vc1): pgiA, Glucose-6-phosphate isomerase (P83194)
- Pyrococcus horikoshii (strain ATCC 700860 / DSM 12428 / JCM 9974 / NBRC 100139 / OT-3): pgiA, Glucose-6-phosphate isomerase (O59618)
- Ralstonia nicotianae (strain ATCC BAA-1114 / GMI1000) (Ralstonia solanacearum): pgi, Glucose-6-phosphate isomerase (Q8XYN9; by sequence model)
- Ralstonia pickettii (strain 12J): pgi, Glucose-6-phosphate isomerase (B2UF65; by sequence model)
- Rhizobium etli (strain ATCC 51251 / DSM 11541 / JCM 21823 / NBRC 15573 / CFN 42): pgi, Glucose-6-phosphate isomerase (Q2KCY8; by sequence model)
- Rhizobium etli (strain CIAT 652): pgi, Glucose-6-phosphate isomerase (B3Q0A9; by sequence model)
- Rhizobium johnstonii (strain DSM 114642 / LMG 32736 / 3841) (Rhizobium leguminosarum bv. viciae): pgi, Glucose-6-phosphate isomerase (Q1MM06; by sequence model)
- Rhizobium leguminosarum bv. trifolii (strain WSM2304): pgi, Glucose-6-phosphate isomerase (B5ZNS9; by sequence model)
- Rhizobium meliloti (strain 1021) (Ensifer meliloti) (Sinorhizobium meliloti): pgiA1, Putative glucose-6-phosphate isomerase 1 (Q92MQ8); pgi, Glucose-6-phosphate isomerase (Q92SC4; by sequence model); pgiA2, Putative glucose-6-phosphate isomerase 2 (Q92UI1)
- Rhizobium rhizogenes (strain K84 / ATCC BAA-868) (Agrobacterium radiobacter): pgi, Glucose-6-phosphate isomerase (B9J8H9; by sequence model)
- Rhizorhabdus wittichii (strain DSM 6014 / CCUG 31198 / JCM 15750 / NBRC 105917 / EY 4224 / RW1) (Sphingomonas wittichii): pgi, Glucose-6-phosphate isomerase (A5V9W3; by sequence model)
- Rhodococcus jostii (strain RHA1): pgi4, Glucose-6-phosphate isomerase 4 (Q0RUR2; by sequence model); pgi3, Glucose-6-phosphate isomerase 3 (Q0RV72; by sequence model); pgi2, Glucose-6-phosphate isomerase 2 (Q0RVH6; by sequence model); pgi1, Glucose-6-phosphate isomerase 1 (Q0S539; by sequence model)
- Rhodococcus opacus (strain B4): pgi, Glucose-6-phosphate isomerase (C1AWW0; by sequence model)
- Rhodospirillum rubrum (strain ATCC 11170 / ATH 1.1.1 / DSM 467 / LMG 4362 / NCIMB 8255 / S1): pgi, Glucose-6-phosphate isomerase (Q2RQ51; by sequence model)
- Rippkaea orientalis (strain PCC 8801 / RF-1) (Cyanothece sp. (strain PCC 8801)): pgi, Glucose-6-phosphate isomerase (B7JUF5; by sequence model)
- Roseiflexus castenholzii (strain DSM 13941 / HLO8): pgi, Glucose-6-phosphate isomerase (A7NH85; by sequence model)
- Roseiflexus sp. (strain RS-1): pgi, Glucose-6-phosphate isomerase (A5V1D8; by sequence model)
- Roseobacter denitrificans (strain ATCC 33942 / OCh 114) (Erythrobacter sp. (strain OCh 114)) (Roseobacter denitrificans): pgi, Glucose-6-phosphate isomerase (Q165T7; by sequence model)
- Rubrobacter xylanophilus (strain DSM 9941 / JCM 11954 / NBRC 16129 / PRD-1): pgi, Glucose-6-phosphate isomerase (Q1ASN4; by sequence model)
- Ruegeria pomeroyi (strain ATCC 700808 / DSM 15171 / DSS-3) (Silicibacter pomeroyi): pgi, Glucose-6-phosphate isomerase (Q5LRS9; by sequence model)
- Ruegeria sp. (strain TM1040) (Silicibacter sp.): pgi, Glucose-6-phosphate isomerase (Q1GJQ5; by sequence model)
- Saccharophagus degradans (strain 2-40 / ATCC 43961 / DSM 17024): pgi, Glucose-6-phosphate isomerase (Q21M11; by sequence model)
- Salmonella agona (strain SL483): pgi, Glucose-6-phosphate isomerase (B5F1P0; by sequence model)
- Salmonella arizonae (strain ATCC BAA-731 / CDC346-86 / RSK2980): pgi, Glucose-6-phosphate isomerase (A9MHA7; by sequence model)
- Salmonella choleraesuis (strain SC-B67): pgi, Glucose-6-phosphate isomerase (Q57H06; by sequence model)
- Salmonella dublin (strain CT_02021853): pgi, Glucose-6-phosphate isomerase (B5FQP5; by sequence model)
- Salmonella enteritidis PT4 (strain P125109): pgi, Glucose-6-phosphate isomerase (B5QYI4; by sequence model)
- Salmonella gallinarum (strain 287/91 / NCTC 13346): pgi, Glucose-6-phosphate isomerase (B5R7S0; by sequence model)
- Salmonella heidelberg (strain SL476): pgi, Glucose-6-phosphate isomerase (B4TDK4; by sequence model)
- Salmonella newport (strain SL254): pgi, Glucose-6-phosphate isomerase (B4T1R5; by sequence model)
- Salmonella paratyphi A (strain AKU_12601): pgi, Glucose-6-phosphate isomerase (B5BJU4; by sequence model)
- Salmonella paratyphi A (strain ATCC 9150 / SARB42): pgi, Glucose-6-phosphate isomerase (Q5PL07; by sequence model)
- Salmonella paratyphi B (strain ATCC BAA-1250 / SPB7): pgi, Glucose-6-phosphate isomerase (A9N1J6; by sequence model)
- Salmonella paratyphi C (strain RKS4594): pgi, Glucose-6-phosphate isomerase (C0Q4C6; by sequence model)
- Salmonella schwarzengrund (strain CVM19633): pgi, Glucose-6-phosphate isomerase (B4TQN8; by sequence model)
- Salmonella typhi: pgi, Glucose-6-phosphate isomerase (Q8Z1U7; by sequence model)
- Salmonella typhimurium (strain LT2 / SGSC1412 / ATCC 700720): pgi, Glucose-6-phosphate isomerase (Q8ZKI4; by sequence model)
- Schizosaccharomyces pombe (strain 972 / ATCC 24843) (Fission yeast): pgi1, Glucose-6-phosphate isomerase (P78917; physiological direction left-to-right and right-to-left; by similarity)
- Serratia proteamaculans (strain 568): pgi, Glucose-6-phosphate isomerase (A8GKD1; by sequence model)
- Shewanella amazonensis (strain ATCC BAA-1098 / SB2B): pgi, Glucose-6-phosphate isomerase (A1S413; by sequence model)
- Shewanella baltica (strain OS155 / ATCC BAA-1091): pgi, Glucose-6-phosphate isomerase (A3D1F4; by sequence model)
- Shewanella baltica (strain OS185): pgi, Glucose-6-phosphate isomerase (A6WKC3; by sequence model)
- Shewanella baltica (strain OS195): pgi, Glucose-6-phosphate isomerase (A9L4T5; by sequence model)
- Shewanella baltica (strain OS223): pgi, Glucose-6-phosphate isomerase (B8EFD8; by sequence model)
- Shewanella denitrificans (strain OS217 / ATCC BAA-1090 / DSM 15013): pgi, Glucose-6-phosphate isomerase (Q12KL2; by sequence model)
- Shewanella frigidimarina (strain NCIMB 400): pgi, Glucose-6-phosphate isomerase (Q07Z24; by sequence model)
- Shewanella halifaxensis (strain HAW-EB4): pgi, Glucose-6-phosphate isomerase (B0TJ99; by sequence model)
- Shewanella loihica (strain ATCC BAA-1088 / PV-4): pgi, Glucose-6-phosphate isomerase (A3QBW1; by sequence model)
- Shewanella oneidensis (strain ATCC 700550 / JCM 31522 / CIP 106686 / LMG 19005 / NCIMB 14063 / MR-1): pgi, Glucose-6-phosphate isomerase (Q8EBH1; by sequence model)
- Shewanella pealeana (strain ATCC 700345 / ANG-SQ1): pgi, Glucose-6-phosphate isomerase (A8H1G3; by sequence model)
- Shewanella piezotolerans (strain WP3 / JCM 13877): pgi, Glucose-6-phosphate isomerase (B8CSD4; by sequence model)
- Shewanella putrefaciens (strain CN-32 / ATCC BAA-453): pgi, Glucose-6-phosphate isomerase (A4Y493; by sequence model)
- Shewanella sediminis (strain HAW-EB3): pgi, Glucose-6-phosphate isomerase (A8FSH2; by sequence model)
- Shewanella sp. (strain ANA-3): pgi, Glucose-6-phosphate isomerase (A0L003; by sequence model)
- Shewanella sp. (strain MR-4): pgi, Glucose-6-phosphate isomerase (Q0HFX8; by sequence model)
- Shewanella sp. (strain MR-7): pgi, Glucose-6-phosphate isomerase (Q0HS71; by sequence model)
- Shewanella sp. (strain W3-18-1): pgi, Glucose-6-phosphate isomerase (A1RMN7; by sequence model)
- Shewanella woodyi (strain ATCC 51908 / MS32): pgi, Glucose-6-phosphate isomerase (B1KIS3; by sequence model)
- Shigella boydii serotype 18 (strain CDC 3083-94 / BS512): pgi, Glucose-6-phosphate isomerase (B2TX50; by sequence model)
- Shigella boydii serotype 4 (strain Sb227): pgi, Glucose-6-phosphate isomerase (Q31TX1; by sequence model)
- Shigella dysenteriae serotype 1 (strain Sd197): pgi, Glucose-6-phosphate isomerase (Q328X7; by sequence model)
- Shigella flexneri: pgi, Glucose-6-phosphate isomerase (Q83IN9; by sequence model)
- Shigella flexneri serotype 5b (strain 8401): pgi, Glucose-6-phosphate isomerase (Q0SXP3; by sequence model)
- Shigella sonnei (strain Ss046): pgi, Glucose-6-phosphate isomerase (Q3YUW0; by sequence model)
- Shouchella clausii (strain KSM-K16) (Alkalihalobacillus clausii): pgi, Glucose-6-phosphate isomerase (Q5WDX0; by sequence model)
- Sinorhizobium medicae (strain WSM419) (Ensifer medicae): pgi, Glucose-6-phosphate isomerase (A6U5N9; by sequence model); pgiA, Glucose-6-phosphate isomerase (A6UCB5; by sequence model)
- Sodalis glossinidius (strain morsitans): pgi, Glucose-6-phosphate isomerase (Q2NR04; by sequence model)
- Solidesulfovibrio magneticus (strain ATCC 700980 / DSM 13731 / RS-1) (Desulfovibrio magneticus): pgi, Glucose-6-phosphate isomerase (C4XST3; by sequence model)
- Sphingopyxis alaskensis (strain DSM 13593 / LMG 18877 / RB2256) (Sphingomonas alaskensis): pgi, Glucose-6-phosphate isomerase (Q1GTU1; by sequence model)
- Spinacia oleracea (Spinach): PGIC, Glucose-6-phosphate isomerase, cytosolic (O82059)
- Staphylococcus aureus (strain COL): pgi, Glucose-6-phosphate isomerase (Q5HHC2; by sequence model)
- Staphylococcus aureus (strain MRSA252): pgi, Glucose-6-phosphate isomerase (Q6GIC6; by sequence model)
- Staphylococcus aureus (strain MSSA476): pgi, Glucose-6-phosphate isomerase (Q6GAW4; by sequence model)
- Staphylococcus aureus (strain MW2): pgi, Glucose-6-phosphate isomerase (Q8NXF1; by sequence model)
- Staphylococcus aureus (strain Mu3 / ATCC 700698): pgi, Glucose-6-phosphate isomerase (A7X0H6; by sequence model)
- Staphylococcus aureus (strain Mu50 / ATCC 700699): pgi, Glucose-6-phosphate isomerase (P64194; by sequence model)
- Staphylococcus aureus (strain N315): pgi, Glucose-6-phosphate isomerase (P99078; by sequence model)
- Staphylococcus aureus (strain NCTC 8325 / PS 47): pgi, Glucose-6-phosphate isomerase (Q2FZU0; by sequence model)
- Staphylococcus aureus (strain Newman): pgi, Glucose-6-phosphate isomerase (A6QFH3; by sequence model)
- Staphylococcus aureus (strain USA300): pgi, Glucose-6-phosphate isomerase (Q2FIB3; by sequence model)
- Staphylococcus aureus (strain bovine RF122 / ET3-1): pgi, Glucose-6-phosphate isomerase (Q2YWS3; by sequence model)
- Staphylococcus epidermidis (strain ATCC 12228 / FDA PCI 1200): pgi, Glucose-6-phosphate isomerase (Q8CT80; by sequence model)
- Staphylococcus epidermidis (strain ATCC 35984 / DSM 28319 / BCRC 17069 / CCUG 31568 / BM 3577 / RP62A): pgi, Glucose-6-phosphate isomerase (Q5HQJ9; by sequence model)
- Staphylococcus haemolyticus (strain JCSC1435): pgi, Glucose-6-phosphate isomerase (Q4L4X8; by sequence model)
- Staphylococcus saprophyticus subsp. saprophyticus (strain ATCC 15305 / DSM 20229 / NCIMB 8711 / NCTC 7292 / S-41): pgi, Glucose-6-phosphate isomerase (Q49WA1; by sequence model)
- Stenotrophomonas maltophilia (strain K279a): pgi, Glucose-6-phosphate isomerase (B2FL71; by sequence model)
- Stenotrophomonas maltophilia (strain R551-3): pgi, Glucose-6-phosphate isomerase (B4SRY7; by sequence model)
- Streptococcus agalactiae serotype III (strain NEM316): pgi, Glucose-6-phosphate isomerase (P64195; by sequence model)
- Streptococcus agalactiae serotype Ia (strain ATCC 27591 / A909 / CDC SS700): pgi, Glucose-6-phosphate isomerase (Q3K2Y2; by sequence model)
- Streptococcus agalactiae serotype V (strain ATCC BAA-611 / 2603 V/R): pgi, Glucose-6-phosphate isomerase (P64196; by sequence model)
- Streptococcus equi subsp. zooepidemicus (strain MGCS10565): pgi, Glucose-6-phosphate isomerase (B4U0D8; by sequence model)
- Streptococcus gordonii (strain Challis / ATCC 35105 / BCRC 15272 / CH1 / DL1 / V288): pgi, Glucose-6-phosphate isomerase (A8AUL5; by sequence model)
- Streptococcus mutans serotype c (strain ATCC 700610 / UA159): pgi, Glucose-6-phosphate isomerase (Q9X670; by sequence model)
- Streptococcus pneumoniae (strain ATCC BAA-255 / R6): pgi, Glucose-6-phosphate isomerase (Q8DN74; by sequence model)
- Streptococcus pneumoniae (strain CGSP14): pgi, Glucose-6-phosphate isomerase (B2IMZ0; by sequence model)
- Streptococcus pneumoniae (strain Hungary19A-6): pgi, Glucose-6-phosphate isomerase (B1I9D8; by sequence model)
- Streptococcus pneumoniae serotype 19F (strain G54): pgi, Glucose-6-phosphate isomerase (B5E379; by sequence model)
- Streptococcus pneumoniae serotype 2 (strain D39 / NCTC 7466): pgi, Glucose-6-phosphate isomerase (Q04IA2; by sequence model)
- Streptococcus pneumoniae serotype 4 (strain ATCC BAA-334 / TIGR4): pgi, Glucose-6-phosphate isomerase (Q97NG0; by sequence model)
- Streptococcus pyogenes serotype M1: pgi, Glucose-6-phosphate isomerase (Q9A1L1; by sequence model)
- Streptococcus pyogenes serotype M12 (strain MGAS2096): pgi, Glucose-6-phosphate isomerase (Q1JDQ8; by sequence model)
- Streptococcus pyogenes serotype M12 (strain MGAS9429): pgi, Glucose-6-phosphate isomerase (Q1JNM4; by sequence model)
- Streptococcus pyogenes serotype M18 (strain MGAS8232): pgi, Glucose-6-phosphate isomerase (Q8P2R3; by sequence model)
- Streptococcus pyogenes serotype M2 (strain MGAS10270): pgi, Glucose-6-phosphate isomerase (Q1JIS1; by sequence model)
- Streptococcus pyogenes serotype M28 (strain MGAS6180): pgi, Glucose-6-phosphate isomerase (Q48VF9; by sequence model)
- Streptococcus pyogenes serotype M3 (strain ATCC BAA-595 / MGAS315): pgi, Glucose-6-phosphate isomerase (P0DB24; by sequence model)
- Streptococcus pyogenes serotype M3 (strain SSI-1): pgi, Glucose-6-phosphate isomerase (P0DB25; by sequence model)
- Streptococcus pyogenes serotype M4 (strain MGAS10750): pgi, Glucose-6-phosphate isomerase (Q1J8N2; by sequence model)
- Streptococcus pyogenes serotype M49 (strain NZ131): pgi, Glucose-6-phosphate isomerase (B5XJM0; by sequence model)
- Streptococcus pyogenes serotype M5 (strain Manfredo): pgi, Glucose-6-phosphate isomerase (A2RCD9; by sequence model)
- Streptococcus pyogenes serotype M6 (strain ATCC BAA-946 / MGAS10394): pgi, Glucose-6-phosphate isomerase (Q5XE09; by sequence model)
- Streptococcus thermophilus (strain ATCC BAA-250 / LMG 18311): pgi, Glucose-6-phosphate isomerase (Q8VVB7; by sequence model)
- Streptococcus thermophilus (strain ATCC BAA-491 / LMD-9): pgi, Glucose-6-phosphate isomerase (Q03ML5; by sequence model)
- Streptococcus thermophilus (strain CNRZ 1066): pgi, Glucose-6-phosphate isomerase (Q5M1N9; by sequence model)
- Streptomyces avermitilis (strain ATCC 31267 / DSM 46492 / JCM 5070 / NBRC 14893 / NCIMB 12804 / NRRL 8165 / MA-4680): pgi2, Glucose-6-phosphate isomerase 2 (Q829V7; by sequence model); pgi1, Glucose-6-phosphate isomerase 1 (Q82M90; by sequence model)
- Streptomyces coelicolor (strain ATCC BAA-471 / A3(2) / M145): pgi1, Glucose-6-phosphate isomerase 1 (O88015; by sequence model); pgi2, Glucose-6-phosphate isomerase 2 (Q9Z523; by sequence model)
- Streptomyces griseus subsp. griseus (strain JCM 4626 / CBS 651.72 / NBRC 13350 / KCC S-0626 / ISP 5235): pgi, Glucose-6-phosphate isomerase (B1W0Z7; by sequence model)
- Stutzerimonas stutzeri (strain A1501) (Pseudomonas stutzeri): pgi, Glucose-6-phosphate isomerase (A4VPM9; by sequence model)
- Sus scrofa (Pig): GPI, Glucose-6-phosphate isomerase (P08059; physiological direction left-to-right and right-to-left; by similarity)
- Symbiobacterium thermophilum (strain DSM 24528 / JCM 14929 / IAM 14863 / T): pgi, Glucose-6-phosphate isomerase (Q67QQ0; by sequence model)
- Synechococcus elongatus (strain ATCC 33912 / PCC 7942 / FACHB-805) (Anacystis nidulans R2): pgi, Glucose-6-phosphate isomerase (Q31LL0; by sequence model)
- Synechococcus sp. (strain ATCC 27144 / PCC 6301 / SAUG 1402/1) (Anacystis nidulans): pgi, Glucose-6-phosphate isomerase (Q5N0B4; by sequence model)
- Synechococcus sp. (strain CC9605): pgi, Glucose-6-phosphate isomerase (Q3AJU7; by sequence model)
- Synechococcus sp. (strain CC9902): pgi, Glucose-6-phosphate isomerase (Q3AXV8; by sequence model)
- Synechococcus sp. (strain JA-2-3B'a(2-13)) (Cyanobacteria bacterium Yellowstone B-Prime): pgi, Glucose-6-phosphate isomerase (Q2JHU0; by sequence model)
- Synechococcus sp. (strain JA-3-3Ab) (Cyanobacteria bacterium Yellowstone A-Prime): pgi, Glucose-6-phosphate isomerase (Q2JX86; by sequence model)
- Synechocystis sp. (strain ATCC 27184 / PCC 6803 / Kazusa): pgi, Glucose-6-phosphate isomerase (P52983; by sequence model)
- Syntrophobacter fumaroxidans (strain DSM 10017 / MPOB): pgi, Glucose-6-phosphate isomerase (A0LPA9; by sequence model)
- Syntrophotalea carbinolica (strain DSM 2380 / NBRC 103641 / GraBd1) (Pelobacter carbinolicus): pgi, Glucose-6-phosphate isomerase (Q3A201; by sequence model)
- Syntrophus aciditrophicus (strain SB): pgi, Glucose-6-phosphate isomerase (Q2LRD0; by sequence model)
- Thermoanaerobacter pseudethanolicus (strain ATCC 33223 / 39E) (Clostridium thermohydrosulfuricum): pgi, Glucose-6-phosphate isomerase (B0K7V7; by sequence model)
- Thermoanaerobacter sp. (strain X514): pgi, Glucose-6-phosphate isomerase (B0K6M6; by sequence model)
- Thermococcus gammatolerans (strain DSM 15229 / JCM 11827 / EJ3): pgiA, Glucose-6-phosphate isomerase (C5A5R8; by sequence model)
- Thermococcus kodakarensis (strain ATCC BAA-918 / JCM 12380 / KOD1) (Pyrococcus kodakaraensis (strain KOD1)): pgiA, Glucose-6-phosphate isomerase (Q5JE38; by sequence model)
- Thermococcus onnurineus (strain NA1): pgiA, Glucose-6-phosphate isomerase (B6YT45; by sequence model)
- Thermoplasma volcanium (strain ATCC 51530 / DSM 4299 / JCM 9571 / NBRC 15438 / GSS1): TV1464, Bifunctional phosphoglucose/phosphomannose isomerase (Q978F3; by similarity)
- Thermosynechococcus vestitus (strain NIES-2133 / IAM M-273 / BP-1): pgi, Glucose-6-phosphate isomerase (Q8DKY2; by sequence model)
- Thermus thermophilus (strain ATCC 27634 / DSM 579 / HB8): pgi, Glucose-6-phosphate isomerase (Q5SLL6; by sequence model)
- Thermus thermophilus (strain ATCC BAA-163 / DSM 7039 / HB27): pgi, Glucose-6-phosphate isomerase (Q72GY6; by sequence model)
- Thiobacillus denitrificans (strain ATCC 25259 / T1): pgi2, Glucose-6-phosphate isomerase 2 (Q3SH73; by sequence model); pgi1, Glucose-6-phosphate isomerase 1 (Q3SK65; by sequence model)
- Tolumonas auensis (strain DSM 9187 / NBRC 110442 / TA 4): pgi, Glucose-6-phosphate isomerase (C4L8P1; by sequence model)
- Treponema denticola (strain ATCC 35405 / DSM 14222 / CIP 103919 / JCM 8153 / KCTC 15104): pgi, Glucose-6-phosphate isomerase (Q73K18; by sequence model)
- Treponema pallidum (strain DSM 117211 / Nichols): pgi, Glucose-6-phosphate isomerase (O83488; by sequence model)
- Treponema pallidum subsp. pallidum (strain SS14): pgi, Glucose-6-phosphate isomerase (B2S370; by sequence model)
- Trichormus variabilis (strain ATCC 29413 / PCC 7937) (Anabaena variabilis): pgi, Glucose-6-phosphate isomerase (Q3M6S3; by sequence model)
- Trypanosoma brucei brucei: PGI, Glucose-6-phosphate isomerase, glycosomal (P13377)
- Vibrio atlanticus (strain LGP32) (Vibrio splendidus (strain Mel32)): pgi, Glucose-6-phosphate isomerase (B7VI73; by sequence model)
- Vibrio campbellii (strain ATCC BAA-1116): pgi, Glucose-6-phosphate isomerase (A7MSY9; by sequence model)
- Vibrio cholerae serotype O1 (strain ATCC 39315 / El Tor Inaba N16961): pgi, Glucose-6-phosphate isomerase (Q9KUY4; by sequence model)
- Vibrio cholerae serotype O1 (strain ATCC 39541 / Classical Ogawa 395 / O395): pgi, Glucose-6-phosphate isomerase (A5F3J3; by sequence model)
- Vibrio cholerae serotype O1 (strain M66-2): pgi, Glucose-6-phosphate isomerase (C3LRA6; by sequence model)
- Vibrio parahaemolyticus serotype O3:K6 (strain RIMD 2210633): pgi, Glucose-6-phosphate isomerase (Q87L81; by sequence model)
- Vibrio vulnificus (strain CMCP6): pgi, Glucose-6-phosphate isomerase (Q8DCK7; by sequence model)
- Vibrio vulnificus (strain YJ016): pgi, Glucose-6-phosphate isomerase (Q7MH97; by sequence model)
- Wigglesworthia glossinidia brevipalpis: pgi, Glucose-6-phosphate isomerase (Q8D1V8; by sequence model)
- Xanthobacter versatilis: pgi, Glucose-6-phosphate isomerase (A7IEQ6; by sequence model)
- Xanthomonas campestris pv. campestris (strain 8004): pgi, Glucose-6-phosphate isomerase (Q4UTV8; by sequence model)
- Xanthomonas campestris pv. campestris (strain ATCC 33913 / DSM 3586 / NCPPB 528 / LMG 568 / P 25): pgi, Glucose-6-phosphate isomerase (Q8P9S7; by sequence model)
- Xanthomonas campestris pv. campestris (strain B100): pgi, Glucose-6-phosphate isomerase (B0RTT8; by sequence model)
- Xanthomonas citri (Xanthomonas campestris pv. citri): pgi, Glucose-6-phosphate isomerase (P0A0T1; by sequence model)
- Xanthomonas citri pv. citri (strain 306): pgi, Glucose-6-phosphate isomerase (P0A0T0; by sequence model)
- Xanthomonas euvesicatoria pv. vesicatoria (strain 85-10) (Xanthomonas campestris pv. vesicatoria): pgi, Glucose-6-phosphate isomerase (Q3BUL3; by sequence model)
- Xanthomonas oryzae pv. oryzae (strain KACC10331 / KXO85): pgi, Glucose-6-phosphate isomerase (Q5H0A7; by sequence model)
- Xanthomonas oryzae pv. oryzae (strain MAFF 311018): pgi, Glucose-6-phosphate isomerase (Q2P380; by sequence model)
- Xanthomonas oryzae pv. oryzae (strain PXO99A): pgi, Glucose-6-phosphate isomerase (B2SJM1; by sequence model)
- Xylella fastidiosa (strain 9a5c): pgi, Glucose-6-phosphate isomerase (Q9PGR6; by sequence model)
- Xylella fastidiosa (strain M12): pgi, Glucose-6-phosphate isomerase (B0U1Q5; by sequence model)
- Xylella fastidiosa (strain M23): pgi, Glucose-6-phosphate isomerase (B2I723; by sequence model)
- Xylella fastidiosa (strain Temecula1 / ATCC 700964): pgi, Glucose-6-phosphate isomerase (Q87EV7; by sequence model)
- Yersinia enterocolitica serotype O:8 / biotype 1B (strain NCTC 13174 / 8081): pgi, Glucose-6-phosphate isomerase (A1JRV9; by sequence model)
- Yersinia pestis: pgi, Glucose-6-phosphate isomerase (Q8ZAS2; by sequence model)
- Yersinia pestis (strain Pestoides F): pgi, Glucose-6-phosphate isomerase (A4TH39; by sequence model)
- Yersinia pestis bv. Antiqua (strain Angola): pgi, Glucose-6-phosphate isomerase (A9R536; by sequence model)
- Yersinia pestis bv. Antiqua (strain Antiqua): pgi, Glucose-6-phosphate isomerase (Q1CC27; by sequence model)
- Yersinia pestis bv. Antiqua (strain Nepal516): pgi, Glucose-6-phosphate isomerase (Q1CNS4; by sequence model)
- Yersinia pseudotuberculosis serotype I (strain IP32953): pgi, Glucose-6-phosphate isomerase (Q664W9; by sequence model)
- Yersinia pseudotuberculosis serotype IB (strain PB1/+): pgi, Glucose-6-phosphate isomerase (B2K4Y6; by sequence model)
- Yersinia pseudotuberculosis serotype O:1b (strain IP 31758): pgi, Glucose-6-phosphate isomerase (A7FDG8; by sequence model)
- Yersinia pseudotuberculosis serotype O:3 (strain YPIII): pgi, Glucose-6-phosphate isomerase (B1JJM7; by sequence model)
- Zea mays (Maize): PHI1, Glucose-6-phosphate isomerase, cytosolic (P49105)
- Zymomonas mobilis subsp. mobilis (strain ATCC 31821 / ZM4 / CP4): pgi, Glucose-6-phosphate isomerase (P28718; by sequence model)

Literature: PMID:13538944, PMID:8417789, PMID:13685918, PMID:14299604, PMID:1730590, PMID:13314642, PMID:14655001, PMID:2709006, PMID:14189891, PMID:15290326, PMID:14551194, PMID:39208883
